Organism: Homo sapiens
Source: PhosphoSitePlus regulatory sites

Modified sites with a known effect (2):
- S8 phosphorylation: MEGPGLGsQCRNHSH | function: molecular association, regulation | protein binding: MC1R (induced) | PMID 28869973
- S208 phosphorylation: FLLKFNPsLNVVDKI | function: molecular association, regulation; palmitoylation | process: cell cycle regulation; DNA repair, induced; carcinogenesis, inhibited; transcription, induced; signaling pathway regulation | protein binding: MC1R (induced) | note: induces MC1R-RHC downstream signaling | PMID 36701140

Protein: ZDHHC13 (zDHHC palmitoyltransferase 13)
Protein type: EC 2.3.1.225; Membrane protein, integral; Membrane protein, multi-pass; PALMITOYLTRANSFERASE; Palmitoyltransferase; Transferase
UniProt: Q8IUH4
